Reaction: (E)-cinnamoyl-CoA (MNXM1372622) + glycine (MNXM29) = N-cinnamoylglycine (MNXM46830) + CoA (MNXM727276)
Mass and charge balanced.
Compounds:
- (E)-cinnamoyl-CoA (MNXM1372622; chebi:57252), C30H38N7O17P3S, charge -4, SMILES CC(C)(COP(=O)([O-])OP(=O)([O-])OC[C@H]1O[C@@H](N2C=NC3=C2N=CN=C3N)[C@H](O)[C@@H]1OP(=O)([O-])[O-])[C@@H](O)C(=O)NCCC(=O)NCCSC(=O)/C=C/C1=CC=CC=C1
- glycine (MNXM29; chebi:57305), C2H5NO2, charge 0, SMILES [NH3+]CC(=O)[O-]
- N-cinnamoylglycine (MNXM46830; chebi:68616), C11H11NO3, charge 0, SMILES O=C(O)CNC(=O)/C=C/C1=CC=CC=C1
- CoA (MNXM727276; chebi:57287), C21H32N7O16P3S, charge -4, SMILES CC(C)(COP(=O)([O-])OP(=O)([O-])OC[C@H]1O[C@@H](N2C=NC3=C2N=CN=C3N)[C@H](O)[C@@H]1OP(=O)([O-])[O-])[C@@H](O)C(=O)NCCC(=O)NCCS

The same reaction in each source database:
- MetaCyc: (E)-cinnamoyl-CoA + glycine = N-(cinnamoyl)glycine + coenzyme A + H+
- ModelSEED: Glycine + Cinnamoyl-CoA = CoA + H+ + 2-[(2E)-3-phenylprop-2-enamido]acetate

Names: glycine N-acyltransferase
EC numbers: 2.3.1.13 (glycine N-acyltransferase)
Source identifiers: MetaCyc RXN-15658, ModelSEED rxn47882
MetaNetX MNXR119527
